Reactions of EC class 6.2.1 outside named pathways (BKMS-react) (part 1 of 2)

1. succinyl-CoA + H2O = CoA + succinate
   enzyme: succinate-CoA ligase (GDP-forming) (EC 6.2.1.4)
   note: natural substrates
   ids: KEGG R00407; MetaCyc SUCCINYL-COA-HYDROLASE-RXN; SABIO-RK 261; BRENDA BR10675
2. ATP + 2-hydroxy-7-methoxy-5-methyl-1-naphthoate + CoA = AMP + diphosphate + 2-hydroxy-7-methoxy-5-methyl-1-naphthoyl-CoA
   enzyme: 2-hydroxy-7-methoxy-5-methyl-1-naphthoate-CoA ligase (EC 6.2.1.43)
   note: natural substrates
   ids: MetaCyc RXN-15307; BRENDA BR50903
3. ATP + 17-(4-hydroxyphenyl)heptadecanoate + holo-[(phenol)carboxyphthiodiolenone synthase] = AMP + diphosphate + 17-(4-hydroxyphenyl)heptadecanoyl-[(phenol)carboxyphthiodiolenone synthase]
   enzyme: 4-hydroxyphenylalkanoate adenylyltransferase FadD29 (EC 6.2.1.51)
   note: natural substrates, protein
   ids: MetaCyc RXN-18539; BRENDA BR51764
4. ATP + 19-(4-hydroxyphenyl)nonadecanoate + holo-[(phenol)carboxyphthiodiolenone synthase] = AMP + diphosphate + 19-(4-hydroxyphenyl)nonadecanoyl-[(phenol)carboxyphthiodiolenone synthase]
   enzyme: 4-hydroxyphenylalkanoate adenylyltransferase FadD29 (EC 6.2.1.51)
   note: natural substrates, protein
   ids: MetaCyc RXN-18537; BRENDA BR51765
5. ATP + 4-hydroxybenzoate + holo-[4-hydroxyphenylalkanoate synthase] = AMP + diphosphate + 4-hydroxybenzoyl-[4-hydroxyphenylalkanoate synthase]
   enzyme: 4-hydroxybenzoate adenylyltransferase FadD22 (EC 6.2.1.50)
   note: natural substrates, generic, protein
   ids: MetaCyc RXN-18535; BRENDA BR51978
6. ATP + L-firefly luciferin + CoA = AMP + diphosphate + L-firefly luciferyl-CoA
   enzyme: L-firefly luciferin-CoA ligase (EC 6.2.1.52)
   note: natural substrates
   ids: MetaCyc RXN-18849; BRENDA BR52244
7. (D-alanyl)adenylate + holo-[D-alanyl-carrier protein] = AMP + D-alanyl-[D-alanyl-carrier protein]
   enzyme: D-alanine-[D-alanyl-carrier protein] ligase (EC 6.2.1.54)
   note: natural substrates, protein
   ids: MetaCyc RXN-18012; BRENDA BR52382
8. ATP + D-alanine = (D-alanyl)adenylate + diphosphate
   enzyme: D-alanine-[D-alanyl-carrier protein] ligase (EC 6.2.1.54)
   note: natural substrates
   ids: MetaCyc RXN-18011; BRENDA BR52633
9. ATP + stearate + a holo-[(hydroxy)phthioceranic acid synthase] = AMP + diphosphate + a stearoyl-[(hydroxy)phthioceranic acid synthase]
   enzyme: long-chain fatty acid adenylase/transferase FadD23 (EC 6.2.1.57)
   note: natural substrates, protein
   ids: MetaCyc RXN-18542; BRENDA BR52754
10. ATP + stearate = diphosphate + (stearoyl)adenylate
   enzyme: long-chain fatty acid adenylase/transferase FadD23 (EC 6.2.1.57)
   note: natural substrates
   ids: MetaCyc RXN-17325; BRENDA BR52755
11. (stearoyl)adenylate + a holo-[(hydroxy)phthioceranic acid synthase] = AMP + a stearoyl-[(hydroxy)phthioceranic acid synthase]
   enzyme: long-chain fatty acid adenylase/transferase FadD23 (EC 6.2.1.57)
   note: natural substrates, protein
   ids: MetaCyc RXN-18543; BRENDA BR52756
12. ATP + palmitate + a holo-[(hydroxy)phthioceranic acid synthase] = AMP + diphosphate + a palmitoyl-[(hydroxy)phthioceranic acid synthase]
   enzyme: long-chain fatty acid adenylase/transferase FadD23 (EC 6.2.1.57)
   note: natural substrates, protein
   ids: MetaCyc RXN-18541; BRENDA BR52757
13. ATP + isophthalate + CoA = AMP + diphosphate + isophthalyl-CoA
   enzyme: isophthalate-CoA ligase (EC 6.2.1.58)
   note: natural substrates
   ids: MetaCyc RXN-20751; BRENDA BR52953
14. ATP + a long-chain fatty acid + holo-[(phenol)carboxyphthiodiolenone synthase] = AMP + diphosphate + a long-chain acyl-[(phenol)carboxyphthiodiolenone synthase]
   enzyme: long-chain fatty acid adenylase/transferase FadD26 (EC 6.2.1.59)
   note: natural substrates, generic, protein
   ids: MetaCyc RXN-18533; BRENDA BR52954
15. a long-chain fatty-acyl adenylate ester + holo-[(phenol)carboxyphthiodiolenone synthase] = AMP + a long-chain acyl-[(phenol)carboxyphthiodiolenone synthase]
   enzyme: long-chain fatty acid adenylase/transferase FadD26 (EC 6.2.1.59)
   note: natural substrates, generic, protein
   ids: MetaCyc RXN-18534; BRENDA BR52956
16. ATP + a marinolic acid + CoA = AMP + diphosphate + a marinoloyl-CoA
   enzyme: marinolic acid-CoA ligase (EC 6.2.1.60)
   note: natural substrates
   ids: MetaCyc RXN-19844; BRENDA BR52957
17. ATP + 3,4-Dihydroxybenzoate + Aryl-carrier protein <=> AMP + Diphosphate + 3,4-Dihydroxybenzoyl-[aryl-carrier protein]
   enzyme: 3,4-dihydroxybenzoate-[aryl-carrier protein] ligase (EC 6.2.1.62)
   note: natural substrates, protein
   ids: MetaCyc RXN-19494; BRENDA BR53042
18. ATP + L-arginine + holo-[L-arginyl-carrier protein] = AMP + diphosphate + L-arginyl-[L-arginyl-carrier protein]
   enzyme: L-arginine-[L-arginyl-carrier protein] ligase (EC 6.2.1.63)
   note: natural substrates, protein
   ids: MetaCyc RXN-19500; BRENDA BR53045
19. ATP + salicylate + CoA = AMP + diphosphate + 2-hydroxybenzoyl-CoA
   enzyme: propionate-CoA ligase (EC 6.2.1.17); medium-chain acyl-CoA ligase (EC 6.2.1.2); benzoate-CoA ligase (EC 6.2.1.25); salicylate-CoA ligase (EC 6.2.1.65)
   note: natural substrates
   ids: MetaCyc RXN-19845; SABIO-RK 14154; BRENDA BR53121
20. ATP + glycine + holo-[glycyl-carrier protein] = AMP + diphosphate + glycyl-[glycyl-carrier protein]
   enzyme: glyine---[glycyl-carrier protein] ligase (EC 6.2.1.66)
   note: natural substrates, protein
   ids: MetaCyc RXN-19455; BRENDA BR53249
21. (glycyl)adenylate + holo-[glycyl-carrier protein] = AMP + glycyl-[glycyl-carrier protein]
   enzyme: glyine---[glycyl-carrier protein] ligase (EC 6.2.1.66)
   note: natural substrates, protein
   ids: MetaCyc RXN-19456; BRENDA BR53251
22. ATP + L-alanine + holo-[L-alanyl-carrier protein] = AMP + diphosphate + L-alanyl-[L-alanyl-carrier protein]
   enzyme: L-alanine---[L-alanyl-carrier protein] ligase (EC 6.2.1.67)
   note: natural substrates, protein
   ids: MetaCyc RXN-19480; BRENDA BR53252
23. (L-alanyl)adenylate + holo-[L-alanyl-carrier protein] = AMP + L-alanyl-[L-alanyl-carrier protein]
   enzyme: L-alanine---[L-alanyl-carrier protein] ligase (EC 6.2.1.67)
   note: natural substrates, protein
   ids: MetaCyc RXN-19478; BRENDA BR53254
24. ATP + L-glutamate + holo-[L-glutamyl-carrier protein] = AMP + diphosphate + L-glutamyl-[L-glutamyl-carrier protein]
   enzyme: L-glutamate---[L-glutamyl-carrier protein] ligase (EC 6.2.1.68)
   note: natural substrates, protein
   ids: MetaCyc RXN-19482; BRENDA BR53255
25. (L-glutamyl)adenylate + holo-[L-glutamyl-carrier protein] = AMP + L-glutamyl-[L-glutamyl-carrier protein]
   enzyme: L-glutamate---[L-glutamyl-carrier protein] ligase (EC 6.2.1.68)
   note: natural substrates, protein
   ids: MetaCyc RXN-19483; BRENDA BR53257
26. ATP + tryptophan = diphosphate + (L-tryptophyl)adenylate
   enzyme: L-tryptophan-[L-tryptophyl-carrier protein] ligase (EC 6.2.1.73)
   note: natural substrates
   ids: MetaCyc RXN-19475; BRENDA BR53321
27. (L-tryptophyl)adenylate + holo-[L-tryptophyl-carrier protein] = AMP + L-tryptophyl-[L-tryptophyl-carrier protein]
   enzyme: L-tryptophan-[L-tryptophyl-carrier protein] ligase (EC 6.2.1.73)
   note: natural substrates, protein
   ids: MetaCyc RXN-19476; BRENDA BR53322
28. ATP + Indole-3-acetate + CoA <=> AMP + Diphosphate + S-2-(Indol-3-yl)acetyl-CoA
   enzyme: indoleacetate-CoA ligase (EC 6.2.1.75)
   note: natural substrates
   ids: MetaCyc RXN-22824; BRENDA BR53436
29. ATP + biotin + CoA = AMP + diphosphate + biotinyl-CoA
   enzyme: biotin-CoA ligase (EC 6.2.1.11)
   note: two-step reaction (see R01074+R03762); natural substrates
   ids: KEGG R01075; MetaCyc BIOTIN--COA-LIGASE-RXN; BRENDA BR62
30. ATP + arachidonate + CoA = AMP + diphosphate + arachidonoyl-CoA
   enzyme: arachidonate-CoA ligase (EC 6.2.1.15); medium-chain acyl-CoA ligase (EC 6.2.1.2); long-chain-fatty-acid-CoA ligase (EC 6.2.1.3)
   note: natural substrates
   ids: KEGG R01598; MetaCyc ARACHIDONATE--COA-LIGASE-RXN; BRENDA BR66
31. ATP + phytanate + CoA = AMP + diphosphate + phytanoyl-CoA
   enzyme: phytanate-CoA ligase (EC 6.2.1.24)
   note: natural substrates
   ids: KEGG R03631; MetaCyc PHYTANATE--COA-LIGASE-RXN; BRENDA BR76
32. ATP + pentanoate + CoA = AMP + diphosphate + pentanoyl-CoA
   enzyme: acetate-CoA ligase (EC 6.2.1.1); medium-chain acyl-CoA ligase (EC 6.2.1.2); 3-(methylthio)propionyl-CoA ligase (EC 6.2.1.44)
   note: natural substrates
   ids: MetaCyc RXN-19194; SABIO-RK 8070; BRENDA BS144
33. ATP + palmitic acid + [acyl-carrier protein] = AMP + diphosphate + palmitoyl-[acyl-carrier protein]
   enzyme: long-chain-fatty-acid-[acyl-carrier-protein] ligase (EC 6.2.1.20)
   note: Not identical with |FRAME: RXN-7904 "EC 6.2.1.3 long-chain-fatty-acid—CoA ligase"|.; natural substrates, generic, protein
   ids: MetaCyc RXN-13267; BRENDA BS211
34. ATP + lauric acid + [acyl-carrier protein] = AMP + diphosphate + lauroyl-[acyl-carrier protein]
   enzyme: long-chain-fatty-acid-[acyl-carrier-protein] ligase (EC 6.2.1.20); medium-chain-fatty-acid-[acyl-carrier-protein] ligase (EC 6.2.1.47)
   note: Not identical with |FRAME: RXN-7904 "EC 6.2.1.3 long-chain-fatty-acid—CoA ligase"|.; natural substrates, generic, protein
   ids: MetaCyc RXN-13264; BRENDA BS213
35. ATP + myristic acid + [acyl-carrier protein] = AMP + diphosphate + myristoyl-[acyl-carrier protein]
   enzyme: long-chain-fatty-acid-[acyl-carrier-protein] ligase (EC 6.2.1.20)
   note: Not identical with |FRAME: RXN-7904 "EC 6.2.1.3 long-chain-fatty-acid—CoA ligase"|.; natural substrates, generic, protein
   ids: MetaCyc RXN-13266; BRENDA BS217
36. ATP + pristanic acid + CoA = AMP + diphosphate + pristanoyl-CoA
   enzyme: long-chain-fatty-acid-CoA ligase (EC 6.2.1.3)
   note: natural substrates
   ids: MetaCyc RXN66-484; BRENDA BS277
37. ATP + eicosapentaenoate + CoA = AMP + diphosphate + eicosapentaenoyl-CoA
   enzyme: long-chain-fatty-acid-CoA ligase (EC 6.2.1.3)
   note: natural substrates
   ids: MetaCyc RXN-12978; BRENDA BS283
38. ATP + docosahexaenoate + CoA = AMP + diphosphate + docosahexaenoyl-CoA
   enzyme: arachidonate-CoA ligase (EC 6.2.1.15); long-chain-fatty-acid-CoA ligase (EC 6.2.1.3)
   note: natural substrates
   ids: MetaCyc RXN-21762; BRENDA BS290
39. ATP + (15Z)-tetracosenoate + CoA = AMP + diphosphate + (15Z)-tetracosenoyl-CoA
   enzyme: long-chain-fatty-acid-CoA ligase (EC 6.2.1.3)
   note: natural substrates
   ids: MetaCyc RXN-13290; BRENDA BS369018
40. H+ + 3-hydroxypropanoate + ATP + coenzyme A + NADPH = propanoyl-CoA + AMP + diphosphate + H2O + NADP+
   enzyme: propionate-CoA ligase (EC 6.2.1.17)
   note: This reaction integrates three different reactions, listed above.  In some organisms such as |FRAME: TAX-1108|, these three reactions are catalyzed by a single enzyme, |FRAME:CPLX-7552|. The enzyme is a natural fusion protein consisting of a CoA ligase, an enoyl-CoA hydratase, and an enoyl-CoA reductase |CITS: [11821399]|.; natural substrates
   ids: MetaCyc RXN-8968; BRENDA BS370869
41. ATP + marinolic acid C + CoA = AMP + diphosphate + marinoloyl C-CoA
   enzyme: marinolic acid-CoA ligase (EC 6.2.1.60)
   note: natural substrates
   ids: MetaCyc RXN-17562; BRENDA BS448471
42. ATP + 2,3-Dihydroxybenzoate + Aryl-carrier protein <=> AMP + Diphosphate + 2,3-Dihydroxybenzoyl-[aryl-carrier protein]
   enzyme: 2,3-dihydroxybenzoate-[aryl-carrier protein] ligase (EC 6.2.1.71)
   note: natural substrates, generic, protein
   ids: MetaCyc RXN-19447; BRENDA BR47900
43. ATP + acetate + an [acyl-carrier protein] = AMP + diphosphate + an acetyl-[acyl-carrier protein]
   enzyme: acetate-[acyl-carrier protein] ligase (EC 6.2.1.35)
   note: natural substrates, generic, protein
   ids: BRENDA BR48976
44. ATP + [SAMP]-Gly-Gly <=> Diphosphate + [SAMP]-Gly-Gly-AMP
   enzyme: E1 SAMP-activating enzyme (EC 6.2.1.55)
   note: natural substrates
   ids: BRENDA BR51267
45. ATP + Long-chain fatty acid + [Protein]-L-cysteine <=> AMP + Diphosphate + [Protein]-S-(long-chain-acyl)-L-cysteine
   enzyme: long-chain-fatty-acid-protein ligase (EC 6.2.1.19)
   note: natural substrates, generic
   ids: KEGG R01407; BRENDA BR70
46. ATP + an acid + [acyl-carrier protein] = AMP + diphosphate + acyl-[acyl-carrier protein]
   enzyme:  (EC 6.2.1); long-chain-fatty-acid-[acyl-carrier-protein] ligase (EC 6.2.1.20)
   note: natural substrates, generic, protein
   ids: KEGG R07325; BRENDA BS209
47. GTP + Carboxylate + CoA <=> GDP + Orthophosphate + Acyl-CoA
   enzyme: carboxylic acid-CoA ligase (GDP-forming) (EC 6.2.1.10)
   note: natural substrates, generic
   ids: KEGG R00394; MetaCyc ACID--COA-LIGASE-GDP-FORMING-RXN
48. ATP + glycine + an [acyl-carrier protein] = AMP + diphosphate + a glycyl-[acyl-carrier protein]
   enzyme: glycine:[acyl-carrier protein] ligase (AMP forming) (EC 6.2.1.B4)
   note: natural substrates
   ids: SABIO-RK 13186; BRENDA BR49266
49. ITP + Itaconate + CoA <=> IDP + Orthophosphate + Itaconyl-CoA
   enzyme: succinate-CoA ligase (GDP-forming) (EC 6.2.1.4)
   note: natural substrates
   ids: KEGG R02406
50. ATP + L-allo-Isoleucine + Peptidyl-carrier protein <=> AMP + Diphosphate + L-allo-Isoleucyl-[peptidyl-carrier protein]
   enzyme: L-allo-isoleucine-holo-[CmaA peptidyl-carrier protein] ligase (EC 6.2.1.46)
   note: natural substrates, protein
   ids: 
51. ATP + (S)-beta-Tyrosine + Peptidyl-carrier protein <=> AMP + Diphosphate + (S)-beta-Tyrosyl-[pcp]
   enzyme:  (EC 6.2.1)
   note: natural substrates, protein
   ids: 
52. ATP + 6-Methylsalicylate + CoA <=> AMP + Diphosphate + 6-Methylsalicylyl-CoA
   enzyme:  (EC 6.2.1)
   note: natural substrates
   ids: 
53. ATP + (R)-2-Aza-beta-tyrosine + Peptidyl-carrier protein <=> AMP + Diphosphate + (R)-2-Aza-beta-tyrosyl-[pcp]
   enzyme:  (EC 6.2.1)
   note: natural substrates, protein
   ids: 
54. ATP + 4-Hydroxybenzoate + Acyl-carrier protein <=> AMP + Diphosphate + 4-Hydroxybenzoyl-[acp]
   enzyme: 4-hydroxybenzoate adenylyltransferase FadD22 (EC 6.2.1.50)
   note: natural substrates, protein
   ids: 
55. 4-Hydroxybenzoyl-adenylate + Acyl-carrier protein <=> AMP + 4-Hydroxybenzoyl-[acp]
   enzyme: 4-hydroxybenzoate adenylyltransferase FadD22 (EC 6.2.1.50)
   note: natural substrates, protein
   ids: 
56. ATP + 17-(4-Hydroxyphenyl)heptadecanoate + Acyl-carrier protein <=> AMP + Diphosphate + 17-(4-Hydroxyphenyl)heptadecanoyl-[acp]
   enzyme: 4-hydroxyphenylalkanoate adenylyltransferase FadD29 (EC 6.2.1.51)
   note: natural substrates, protein
   ids: 
57. 17-(4-Hydroxyphenyl)heptadecanoyl adenylate + Acyl-carrier protein <=> AMP + 17-(4-Hydroxyphenyl)heptadecanoyl-[acp]
   enzyme: 4-hydroxyphenylalkanoate adenylyltransferase FadD29 (EC 6.2.1.51)
   note: natural substrates, protein
   ids: 
58. ATP + 19-(4-Hydroxyphenyl)nonadecanoate + Acyl-carrier protein <=> AMP + Diphosphate + 19-(4-Hydroxyphenyl)nonadecanoyl-[acp]
   enzyme: 4-hydroxyphenylalkanoate adenylyltransferase FadD29 (EC 6.2.1.51)
   note: natural substrates, protein
   ids: 
59. 19-(4-Hydroxyphenyl)nonadecanoyl adenylate + Acyl-carrier protein <=> AMP + 19-(4-Hydroxyphenyl)nonadecanoyl-[acp]
   enzyme: 4-hydroxyphenylalkanoate adenylyltransferase FadD29 (EC 6.2.1.51)
   note: natural substrates, protein
   ids: 
60. (L-Prolyl)adenylate + Peptidyl-carrier protein <=> AMP + L-Prolyl-[pcp]
   enzyme: L-proline-[L-prolyl-carrier protein] ligase (EC 6.2.1.53)
   note: natural substrates, protein
   ids: 
61. (Stearoyl)adenylate + Peptidyl-carrier protein <=> AMP + Stearoyl-[(hydroxy)phthioceranic acid synthase]
   enzyme: long-chain fatty acid adenylase/transferase FadD23 (EC 6.2.1.57)
   note: natural substrates, protein
   ids: 
62. ATP + Octadecanoic acid + Peptidyl-carrier protein <=> AMP + Diphosphate + Stearoyl-[(hydroxy)phthioceranic acid synthase]
   enzyme: long-chain fatty acid adenylase/transferase FadD23 (EC 6.2.1.57)
   note: natural substrates, protein
   ids: 
63. (Palmitoyl)adenylate + Peptidyl-carrier protein <=> AMP + Palmitoyl-[(hydroxy)phthioceranic acid synthase]
   enzyme: long-chain fatty acid adenylase/transferase FadD23 (EC 6.2.1.57)
   note: natural substrates, protein
   ids: 
64. ATP + Hexadecanoic acid + Peptidyl-carrier protein <=> AMP + Diphosphate + Palmitoyl-[(hydroxy)phthioceranic acid synthase]
   enzyme: long-chain fatty acid adenylase/transferase FadD23 (EC 6.2.1.57)
   note: natural substrates, protein
   ids: 
65. ATP + Marinolic acid <=> AMP + Diphosphate + Marinoloyl-CoA
   enzyme: marinolic acid-CoA ligase (EC 6.2.1.60)
   note: natural substrates
   ids: 
66. ATP + Pseudomonic acid <=> AMP + Diphosphate + Pseudomonoyl-CoA
   enzyme: marinolic acid-CoA ligase (EC 6.2.1.60)
   note: natural substrates
   ids: 
67. L-Arginine + Peptidyl-carrier protein + ATP <=> L-Arginyl-[pcp] + AMP + Diphosphate
   enzyme: L-arginine-[L-arginyl-carrier protein] ligase (EC 6.2.1.63)
   note: natural substrates, protein
   ids: 
68. (L-Arginyl)adenylate + Peptidyl-carrier protein <=> AMP + L-Arginyl-[pcp]
   enzyme: L-arginine-[L-arginyl-carrier protein] ligase (EC 6.2.1.63)
   note: natural substrates, protein
   ids: 
69. Glycyl-AMP + Peptidyl-carrier protein <=> AMP + Glycyl-[peptidyl-carrier protein]
   enzyme: glyine---[glycyl-carrier protein] ligase (EC 6.2.1.66)
   note: natural substrates, protein
   ids: 
70. ATP + Glycine + Peptidyl-carrier protein <=> AMP + Diphosphate + Glycyl-[peptidyl-carrier protein]
   enzyme: glyine---[glycyl-carrier protein] ligase (EC 6.2.1.66)
   note: natural substrates, protein
   ids: 
71. (L-Alanyl)adenylate + Peptidyl-carrier protein <=> AMP + L-Alanyl-[peptidyl-carrier protein]
   enzyme: L-alanine---[L-alanyl-carrier protein] ligase (EC 6.2.1.67)
   note: natural substrates, protein
   ids: 
72. ATP + L-Alanine + Peptidyl-carrier protein <=> AMP + Diphosphate + L-Alanyl-[peptidyl-carrier protein]
   enzyme: L-alanine---[L-alanyl-carrier protein] ligase (EC 6.2.1.67)
   note: natural substrates, protein
   ids: 
73. (L-Glutamyl)adenylate + Peptidyl-carrier protein <=> AMP + L-Glutamyl-[peptidyl-carrier protein]
   enzyme: L-glutamate---[L-glutamyl-carrier protein] ligase (EC 6.2.1.68)
   note: natural substrates, protein
   ids: 
74. ATP + L-Glutamate + Peptidyl-carrier protein <=> AMP + Diphosphate + L-Glutamyl-[peptidyl-carrier protein]
   enzyme: L-glutamate---[L-glutamyl-carrier protein] ligase (EC 6.2.1.68)
   note: natural substrates, protein
   ids: 
75. (L-Cysteinyl)adenylate + Peptidyl-carrier protein <=> AMP + L-Cysteinyl-protein
   enzyme: L-cysteine-[L-cysteinyl-carrier protein] ligase (EC 6.2.1.69)
   note: natural substrates, protein
   ids: 
76. ATP + L-Cysteine + Peptidyl-carrier protein <=> AMP + Diphosphate + L-Cysteinyl-protein
   enzyme: L-cysteine-[L-cysteinyl-carrier protein] ligase (EC 6.2.1.69)
   note: natural substrates, protein
   ids: 
77. (L-Threonyl)adenylate + Peptidyl-carrier protein <=> AMP + L-Threonyl-[L-threonyl-carrier protein]
   enzyme: L-threonine-[L-threonyl-carrier protein] ligase (EC 6.2.1.70)
   note: natural substrates, protein
   ids: 
78. ATP + L-Threonine + Peptidyl-carrier protein <=> AMP + Diphosphate + L-Threonyl-[L-threonyl-carrier protein]
   enzyme: L-threonine-[L-threonyl-carrier protein] ligase (EC 6.2.1.70)
   note: natural substrates, protein
   ids: 
79. (L-Seryl)adenylate + Peptidyl-carrier protein <=> AMP + L-Seryl-[peptidyl-carrier protein]
   enzyme: L-serine-[L-seryl-carrier protein] ligase (EC 6.2.1.72)
   note: natural substrates, protein
   ids: 
80. ATP + L-Serine + Peptidyl-carrier protein <=> AMP + Diphosphate + L-Seryl-[peptidyl-carrier protein]
   enzyme: L-serine-[L-seryl-carrier protein] ligase (EC 6.2.1.72)
   note: natural substrates, protein
   ids: 
81. (L-Tryptophyl)adenylate + Peptidyl-carrier protein <=> AMP + L-Tryptophyl-[peptidyl-carrier protein]
   enzyme: L-tryptophan-[L-tryptophyl-carrier protein] ligase (EC 6.2.1.73)
   note: natural substrates, protein
   ids: 
82. ATP + L-Tryptophan + Peptidyl-carrier protein <=> AMP + Diphosphate + L-Tryptophyl-[peptidyl-carrier protein]
   enzyme: L-tryptophan-[L-tryptophyl-carrier protein] ligase (EC 6.2.1.73)
   note: natural substrates, protein
   ids: 
83. (Salicyl)adenylate + Peptidyl-carrier protein <=> AMP + Salicyl-[peptidyl-carrier protein]
   enzyme: salicylate-[aryl-carrier protein] ligase (EC 6.2.1.61)
   note: natural substrates, protein
   ids: 
84. ATP + Salicylate + Peptidyl-carrier protein <=> AMP + Diphosphate + Salicyl-[peptidyl-carrier protein]
   enzyme: salicylate-[aryl-carrier protein] ligase (EC 6.2.1.61)
   note: natural substrates, protein
   ids: 
85. coenzyme A + omega-hydroxy long-chain fatty acid + ATP = long-chain omega-hydroxy fatty acyl-CoA + diphosphate + AMP
   enzyme:  (EC 6.2.1)
   note: natural substrates, generic
   ids: MetaCyc RXN-12185
86. 2-furoate + coenzyme A + ATP = 2-furoyl-CoA + ADP + phosphate
   enzyme:  (EC 6.2.1)
   note: natural substrates
   ids: MetaCyc RXN-13094
87. decanoate + HmqF protein + ATP = decanoyl-HmqF protein + AMP + diphosphate
   enzyme: medium-chain-fatty-acid-[acyl-carrier-protein] ligase (EC 6.2.1.47)
   note: natural substrates, protein
   ids: MetaCyc RXN-13623
88. (S)-beta-tyrosine + ATP + holo SgcC2 (S)-beta-tyrosyl-carrier protein = (S)-beta-tyrosyl-[SgcC2] + AMP + diphosphate
   enzyme:  (EC 6.2.1)
   note: natural substrates, protein
   ids: MetaCyc RXN-15396
89. ATP + L-allo-isoleucine + holo-[CmaA isoleucyl-carrier-protein] = AMP + diphosphate + L-allo-isoleucyl-[CmaA peptidyl-carrier protein]
   enzyme: L-allo-isoleucine-holo-[CmaA peptidyl-carrier protein] ligase (EC 6.2.1.46)
   note: natural substrates, protein
   ids: MetaCyc RXN-16278
90. very-long-chain fatty acid + coenzyme A + ATP = very-long-chain fatty acyl-CoA + diphosphate + AMP
   enzyme:  (EC 6.2.1.M30)
   note: natural substrates, generic
   ids: MetaCyc RXN-16415
91. hex-5-enoate + soluble [acyl-carrier protein] + ATP = 5-hexenoyl-[acp] + AMP + diphosphate
   enzyme: medium-chain-fatty-acid-[acyl-carrier-protein] ligase (EC 6.2.1.47)
   note: natural substrates, generic, protein
   ids: MetaCyc RXN-16463
92. medium chain fatty acid + soluble [acyl-carrier protein] + ATP = medium-chain fatty acyl-[acp] + AMP + diphosphate
   enzyme: medium-chain-fatty-acid-[acyl-carrier-protein] ligase (EC 6.2.1.47)
   note: natural substrates, generic, protein
   ids: MetaCyc RXN-16469
93. C27-mycolipanoate + coenzyme A + ATP = C27-mycolipanoyl-CoA + AMP + diphosphate
   enzyme:  (EC 6.2.1.M2)
   note: natural substrates
   ids: MetaCyc RXN-17256
94. ATP + coenzyme A + pseudomonate = pseudomonoyl-CoA + AMP + diphosphate
   enzyme: marinolic acid-CoA ligase (EC 6.2.1.60)
   note: natural substrates
   ids: MetaCyc RXN-17564
95. long-chain fatty acid + ATP + holo-[mycocerosate synthase] = long-chain fatty acyl-[mycocerosate synthase] + diphosphate + AMP
   enzyme: long-chain fatty acid adenylyltransferase FadD28 (EC 6.2.1.49)
   note: natural substrates, generic, protein
   ids: MetaCyc RXN-18531
96. ATP + behenate + holo-[(phenol)carboxyphthiodiolenone synthase] = AMP + diphosphate + behenoyl-[(phenol)carboxyphthiodiolenone synthase]
   enzyme: long-chain fatty acid adenylase/transferase FadD26 (EC 6.2.1.59)
   note: natural substrates, protein
   ids: MetaCyc RXN-18545
97. ATP + arachidate + holo-[(phenol)carboxyphthiodiolenone synthase] = AMP + diphosphate + arachidoyl-[(phenol)carboxyphthiodiolenone synthase]
   enzyme: long-chain fatty acid adenylase/transferase FadD26 (EC 6.2.1.59)
   note: natural substrates, protein
   ids: MetaCyc RXN-18547
98. [CysO sulfur-carrier protein]-Gly-Gly + sulfurated [sulfur carrier] + reduced two electron carrier + ATP = [CysO sulfur-carrier protein]-thiocarboxylate + unsulfurated [sulfur carrier] + oxidized electron carrier + AMP + diphosphate
   enzyme:  (EC 6.2.1)
   note: natural substrates, generic, protein
   ids: MetaCyc RXN-18666
99. ATP + [E1 SAMP-activating enzyme]-L-cysteine + [SAMP] C-terminal glycine = S-[SAMP]-[E1 SAMP-activating enzyme]-L-cysteine + AMP + diphosphate
   enzyme: E1 SAMP-activating enzyme (EC 6.2.1.55)
   note: natural substrates, protein
   ids: MetaCyc RXN-18794
100. L-proline + holo-[PltL prolyl-carrier protein] + ATP = L-prolyl-[PltL prolyl-carrier protein] + AMP + diphosphate
   enzyme: L-proline-[L-prolyl-carrier protein] ligase (EC 6.2.1.53)
   note: natural substrates, protein
   ids: MetaCyc RXN-19065
101. (3E)-pent-3-enoate + coenzyme A + ATP = 3-pentenoyl-CoA + AMP + diphosphate
   enzyme: medium-chain acyl-CoA ligase (EC 6.2.1.2)
   note: natural substrates
   ids: MetaCyc RXN-19195
102. salicylate + [PmsE non-ribosomal peptide synthase] + ATP = salicyl-[PmsE non-ribosomal peptide synthase] + AMP + diphosphate
   enzyme: salicylate-[aryl-carrier protein] ligase (EC 6.2.1.61)
   note: natural substrates, generic, protein
   ids: MetaCyc RXN-19440